D-galactarate degradation I in Acinetobacter baylyi ADP1
Subsystem of OptFlux repository model iAbaylyiV4, a genome-scale metabolic model of Acinetobacter baylyi ADP1. It holds 1 reaction and 1 gene.
The model file names no subsystems; reactions are grouped by the subsystem or pathway that their identifiers have in BiGG, VMH, KEGG or MetaCyc, so a group may be only a fragment of its pathway.

reaction | equation | compartment | EC | gene rule | PMID
GALACTARDEHYDRA-RXN: galactarate dehydratase | d-galactarate → 5-keto-4-deoxy-d-glucarate + h2o | cytosol | - | garD | -